MNXR171365: reaction in the MetaNetX namespace

Reaction: H(+) + D-maltoheptaonate = D-maltoheptaono-1,5-lactone + H2O
Mass and charge balanced.
Compounds:
- H(+) (MNXM1; mnx:PROTON), H, charge 1, SMILES [H+]
- D-maltoheptaonate (MNXM747025; chebi:143193), C42H71O37, charge -1, SMILES O=C([O-])[C@H](O)[C@@H](O)[C@H](O[C@H]1O[C@H](CO)[C@@H](O[C@H]2O[C@H](CO)[C@@H](O[C@H]3O[C@H](CO)[C@@H](O[C@H]4O[C@H](CO)[C@@H](O[C@H]5O[C@H](CO)[C@@H](O[C@H]6O[C@H](CO)[C@@H](O)[C@H](O)[C@H]6O)[C@H](O)[C@H]5O)[C@H](O)[C@H]4O)[C@H](O)[C@H]3O)[C@H](O)[C@H]2O)[C@H](O)[C@H]1O)[C@H](O)CO
- D-maltoheptaono-1,5-lactone (MNXM747020; chebi:143188), C42H70O36, charge 0, SMILES O=C1O[C@H](CO)[C@@H](O[C@H]2O[C@H](CO)[C@@H](O[C@H]3O[C@H](CO)[C@@H](O[C@H]4O[C@H](CO)[C@@H](O[C@H]5O[C@H](CO)[C@@H](O[C@H]6O[C@H](CO)[C@@H](O[C@H]7O[C@H](CO)[C@@H](O)[C@H](O)[C@H]7O)[C@H](O)[C@H]6O)[C@H](O)[C@H]5O)[C@H](O)[C@H]4O)[C@H](O)[C@H]3O)[C@H](O)[C@H]2O)[C@H](O)[C@H]1O
- H2O (WATER; mnx:WATER), H2O, charge 0, SMILES [H]O[H]

The same reaction in each source database:
- Rhea 59724: D-maltoheptaono-1,5-lactone + H2O = D-maltoheptaonate + H(+)
